Vemurafenib
Bos taurus, Comparative Toxicogenomics Database, MeSH D000077484

Interactions in context:
- BRAF protein mutant form affects the reaction [TSHB protein affects the reaction [Vemurafenib affects the uptake of Sodium Iodide]] (PMID 26751190)
- BRAF protein mutant form affects the reaction [TSHB protein affects the reaction [[Vorinostat co-treated with Vemurafenib] affects the uptake of Sodium Iodide]] (PMID 26751190)
- TSHB protein affects the reaction [Vemurafenib affects the uptake of Sodium Iodide] (PMID 26751190)
- TSHB protein affects the reaction [[Vorinostat co-treated with Vemurafenib] affects the uptake of Sodium Iodide] (PMID 26751190)
